Relations of Homo sapiens ammonioacetone in Recon X, through Pathway Commons
The pairs below are inferred automatically from reactions and complexes. Any citations are for those, not for the pair itself.

ammonioacetone is produced from L-2-amino-3-oxobutanoic acid [PMID 12097150].
ammonioacetone is used to produce ammonium [PMID 10328770, 12878330]; hydrogen peroxide [PMID 10328770, 12878330]; methylglyoxal [PMID 10328770, 12878330].